Calcitonin-like ligand receptors
Signed pathway graph from Reactome. Organism: Homo sapiens.
Genes (3): CALCA, CALCR, IAPP

- Adrenomedullin receptor:AM/AM2 is a complex of AM/AM2
- Calcitonin receptor:calcitonin is a complex of CALCR, CALCA
- CGRP1 receptor:CGRP is a complex of CGRP ligands, CGRP receptor
- AMY receptors:Amylin is a complex of IAPP